MNXR203204: 4-vinylguaiacol dioxygenase

Reaction: formaldehyde + 4-hydroxybenzaldehyde = 4-vinylphenol + O2
Mass and charge balanced.
Compounds:
- formaldehyde (MNXM1364673; chebi:16842), CH2O, charge 0, SMILES [H]C([H])=O
- 4-hydroxybenzaldehyde (MNXM577; chebi:17597), C7H6O2, charge 0, SMILES O=CC1=CC=C(O)C=C1
- 4-vinylphenol (MNXM6890; chebi:1883), C8H8O, charge 0, SMILES C=CC1=CC=C(O)C=C1
- O2 (MNXM735438; chebi:15379), O2, charge 0, SMILES O=O
EC numbers: 1.13.11.94 (4-vinylguaiacol dioxygenase)

The same reaction in each source database:
- Rhea 80571: 4-vinylphenol + O2 = 4-hydroxybenzaldehyde + formaldehyde
